# ArgR regulon

Organism: Haemophilus parasuis SH0165
Source: RegPrecise 3
Regulator type: Transcription factor
Regulation mode: repressor (activator)
Size: 7 genes in 3 operons
Method: comparative genomics reconstruction; positions are relative to the first gene's start codon

Regulated operons:
Operon artP-artI-artQ-artM
  Sites: TATGTATTTTAATTTTTT at -117 (score 4.1); CTTGCATAGTTATGCAAT at -65 (score 4.4); ATTTAATATCTATTCAGT at -44 (score 4.2)
  artP (HAPS_1066): Arginine ABC transporter, ATP-binding protein
  artI (HAPS_1065): Arginine ABC transporter, substrate-binding protein ArtI
  artQ (HAPS_1064): Arginine ABC transporter, permease protein 1
  artM (HAPS_1063): Arginine ABC transporter, permease protein 2
Operon argH
  Sites: TATAAATAATTATTGAGT at -107 (score 4.5); ATTGCATAATTATGCATA at -86 (score 5.4)
  argH (HAPS_0797): Argininosuccinate lyase (EC 4.3.2.1)
Operon carA-carB
  Sites: AATTCAAATTTATTCATT at -282 (score 4.3); GTTGAATAAAAATGCATT at -183 (score 4.8); TTAACATAATTATTTATT at -162 (score 4.7)
  carA (HAPS_1892): Carbamoyl-phosphate synthase small chain (EC 6.3.5.5)
  carB (HAPS_1893): Carbamoyl-phosphate synthase large chain (EC 6.3.5.5)

Biological process: Arginine biosynthesis
Effector: Arginine
Regulator family: ArgR
Regulator locus tag: HAPS_0980
Regulog: ArgR - Pasteurellales
